# PDK1+PDK2

Organism: Homo sapiens

## Subunits
3-phosphoinositide-dependent protein kinase 1 (PDPK1, UniProt O15530), EC 2.7.11.1. Phosphorylates and activates not only PKB/AKT, but also PKA, PKC-zeta, RPS6KA1 and RPS6KB1. May play a general role in signaling processes and in development. Isoform 3 is catalytically inactive
[Pyruvate dehydrogenase (acetyl-transferring)] kinase isozyme 2, mitochondrial (PDK2, UniProt Q15119), EC 2.7.11.2. Kinase that plays a key role in the regulation of glucose and fatty acid metabolism and homeostasis via phosphorylation of the pyruvate dehydrogenase subunits PDHA1 and PDHA2. This inhibits pyruvate dehydrogenase activity, and thereby regulates metabolite flux through the tricarboxylic acid cycle, down-regulates aerobic respiration and inhibits the formation of acetyl-coenzyme A from pyruvate. Inhibition of pyruvate dehydrogenase decreases glucose utilization and increases fat metabolism. Mediates cellular responses to insulin. Plays an important role in maintaining normal blood glucose levels and in metabolic adaptation to nutrient availability. Via its regulation of pyruvate dehydrogenase activity, plays an important role in maintaining normal blood pH and in preventing the accumulation of ketone bodies under starvation. Plays a role in the regulation of cell proliferation and in resistance to apoptosis under oxidative stress. Plays a role in p53/TP53-mediated apoptosis.

## Reactions it takes part in
PIP3 => PDK1+PDK2
PDK1+PDK2 => RAC-alpha serine/threonine-protein kinase with phosphorylation